Isobutylshikonin
KEGG compound C17414
Also called: Isobutyrylshikonin

[Properties]
  Formula: C20H22O6
  Exact mass: 358.1416
  Mol weight: 358.38

[Cross-references]
  PubChem: 96023764
  ChEBI: 81070
  J-GLOBAL: J156.604K
